Fujita2010_Akt_Signalling_EGFRinhib (BioModels BIOMD0000000264)

Organism: Rattus norvegicus
Publication: PMID 20664065
Annotated as: Reactome REACT_9417.3, Reactome REACT_12464.1, GO:0070849, GO:0043491, GO:0007173

Akt pathway model with EGFR inhibitor
made by Kazuhiro A. Fujita.
This is the Akt pathway model with an EGFR inhibitor described in:
Decoupling of receptor and downstream signals in the Akt pathway by its low-pass filter characteristics.
Fujita KA, Toyoshima Y, Uda S, Ozaki Y, Kubota H, and Kuroda S. Sci Signal. 2010 Jul 27;3(132):ra56. PMID: 20664065 ; DOI: 10.1126/scisignal.2000810
Abstract:
In cellular signal transduction, the information in an external stimulus is encoded in temporal patterns in the activities of signaling molecules; for example, pulses of a stimulus may produce an increasing response or may produce pulsatile responses in the signaling molecules. Here, we show how the Akt pathway, which is involved in cell growth, specifically transmits temporal information contained in upstream signals to downstream effectors. We modeled the epidermal growth factor (EGF)–dependent Akt pathway in PC12 cells on the basis of experimental results. We obtained counterintuitive results indicating that the sizes of the peak amplitudes of receptor and downstream effector phosphorylation were decoupled; weak, sustained EGF receptor (EGFR) phosphorylation, rather than strong, transient phosphorylation, strongly induced phosphorylation of the ribosomal protein S6, a molecule downstream of Akt. Using frequency response analysis, we found that a three-component Akt pathway exhibited the property of a low-pass filter and that this property could explain decoupling of the peak amplitudes of receptor phosphorylation and that of downstream effectors. Furthermore, we found that lapatinib, an EGFR inhibitor used as an anticancer drug, converted strong, transient Akt phosphorylation into weak, sustained Akt phosphorylation, and, because of the low-pass filter characteristics of the Akt pathway, this led to stronger S6 phosphorylation than occurred in the absence of the inhibitor. Thus, an EGFR inhibitor can potentially act as a downstream activator of some effectors.
The different versions of input, step, pulse and ramp, can be simulated using the parameters EGF_conc_pulse , EGF_conc_step and EGF_conc_ramp . Depending on which one is set unequal to 0, either a continous pulse with value EGF_conc_pulse , a 60 second step with EGF_conc_step or a signal increasing from 0 to EGF_conc_pulse over a time periode of 3600 seconds are used as input. In case more than one parameter are set to values greater than 0 these input profiles are added to each other. The pulse time and the time over which the ramp input increases can be set by pulse_time and ramp_time .

Compartments: Cell (size 1) GO:0005623

Species
- EGF: initial 30; fixed; UniProt P07522 Egf; GO:0005154
- EGFR: initial 68190.2; UniProt Q9WTS1
- pEGFR: initial 0; UniProt Q9WTS1; KEGG C00562
- pEGFR_Akt: initial 0; UniProt Q63484 Akt3; UniProt Q9WTS1; KEGG C00562
- Akt: initial 0.043309; UniProt Q63484 Akt3
- pAkt: initial 0; KEGG C00562; UniProt Q63484 Akt3
- S6: initial 3.54317; UniProt P62755 Rps6
- pAkt_S6: initial 0; UniProt Q63484 Akt3; UniProt P62755 Rps6; KEGG C00562
- pS6: initial 0; KEGG C00562; UniProt P62755 Rps6
- pro_EGFR: initial 68190.2; fixed; UniProt Q9WTS1
- EGF_EGFR: initial 0; UniProt Q9WTS1; UniProt P07522 Egf
- EGFR_i: initial 0; CHEBI:49603; UniProt Q9WTS1
- EGF_EGFR_i: initial 0; CHEBI:49603; UniProt Q9WTS1; UniProt P07522 Egf
- Inhibitor: initial 0; fixed; KEGG D08108; GO:0005154

Reactions
1. EGF+EGFR (non-covalent binding): EGF + EGFR <=> EGF_EGFR
   rate = Cell * (EGF_binding_kf * EGF * EGFR - EGF_binding_kb * EGF_EGFR)
   GO:0005154, GO:0005515
2. pEGFR+Akt (non-covalent binding): pEGFR + Akt <=> pEGFR_Akt
   rate = Cell * (k1 * pEGFR * Akt - k2 * pEGFR_Akt)
   with k1 = 1.5543e-05 per conc per second, k2 = 0.00517473 per second
   GO:0043422
3. Akt_phosphorylation (phosphorylation): pEGFR_Akt => pEGFR + pAkt
   rate = Cell * k1 * pEGFR_Akt
   with k1 = 0.0528141 per second
   GO:0032148
4. pEGFR_degradation (degradation): pEGFR => (nothing)
   rate = Cell * k1 * pEGFR
   with k1 = 0.0997194 per second
   GO:0030163
5. pAkt+S6 (non-covalent binding): pAkt + S6 <=> pAkt_S6
   rate = Cell * (k1 * pAkt * S6 - k2 * pAkt_S6)
   with k1 = 2.10189e-06 per conc per second, k2 = 5.1794e-15 per second
   GO:0005515, Reactome REACT_12442
6. S6_phosphorylation (phosphorylation): pAkt_S6 => pAkt + pS6
   rate = Cell * k1 * pAkt_S6
   with k1 = 0.00121498 per second
   GO:0004672
7. pAkt_dephospho (dephosphorylation): pAkt => Akt
   rate = Cell * k1 * pAkt
   with k1 = 0.0327962 per second
   GO:0004721
8. pS6_dephospho (dephosphorylation): pS6 => S6
   rate = Cell * k1 * pS6
   with k1 = 0.00113102 per second
   GO:0004721
9. EGFR_synthesis (translation): pro_EGFR => EGFR
   rate = Cell * EGFR_turnover * pro_EGFR
   GO:0010467
10. EGFR_phosphorylation (phosphorylation): EGF_EGFR => pEGFR
   rate = Cell * k1 * EGF_EGFR
   with k1 = 0.0192391 per second
   GO:0004672
11. EGFR_degradation (degradation): EGFR => (nothing)
   rate = Cell * EGFR_turnover * EGFR
   GO:0030163
12. EGFR+i (non-covalent binding): Inhibitor + EGFR <=> EGFR_i
   rate = Cell * (inhibitor_binding_kf * Inhibitor * EGFR - inhibitor_binding_kb * EGFR_i)
   GO:0005154, GO:0005515
13. EGF_EGFR+i (non-covalent binding): Inhibitor + EGF_EGFR <=> EGF_EGFR_i
   rate = Cell * (inhibitor_binding_kf * Inhibitor * EGF_EGFR - inhibitor_binding_kb * EGF_EGFR_i)
   GO:0005154, GO:0005515
14. EGF+EGFR_i (non-covalent binding): EGF + EGFR_i <=> EGF_EGFR_i
   rate = Cell * (EGF_binding_kf * EGF * EGFR_i - EGF_binding_kb * EGF_EGFR_i)
   GO:0005154, GO:0005515
15. EGFR_i_degradation (degradation): EGFR_i => (nothing)
   rate = Cell * EGFR_turnover * EGFR_i
   GO:0030163

Rules and equations
- pAkt_total = (pAkt + pAkt_S6) * pAkt_scaleFactor
- pEGFR_total = (pEGFR + pEGFR_Akt) * pEGFR_scaleFactor
- EGF = EGF_conc_step + {EGF_conc_pulse if time <= pulse_time; otherwise 0} + EGF_conc_ramp * time / ramp_time
- pS6_total = pS6 * pS6_scaleFactor

Parameters
pEGFR_scaleFactor = 0.000181735 ng; pAkt_scaleFactor = 60.0588 ng; pS6_scaleFactor = 49886.2 ng; EGF_conc_step = 30 ng per ml; EGF_conc_pulse = 0 ng per ml; EGF_conc_ramp = 0 ng per ml; EGFR_turnover = 0.000106386 per second; EGF_binding_kf = 0.00673816 ml per ng per sec; EGF_binding_kb = 0.040749 per second; inhibitor_binding_kf = 2.43466e-05 per conc per second; inhibitor_binding_kb = 5.25097e-05 per second; pulse_time = 60 seconds
ramp_time = 3600 seconds

Initial assignments
- EGFR = pro_EGFR / (1 + inhibitor_binding_kf * Inhibitor / (inhibitor_binding_kb + EGFR_turnover))
- EGFR_i = pro_EGFR - EGFR